MNXR158859: HMR 8418

Reaction: O-2,6-dimethylheptanoyl-(R)-carnitine (MNXM1103756) [side 1] + (R)-carnitine (MNXM1105737) [side 2] = O-2,6-dimethylheptanoyl-(R)-carnitine (MNXM1103756) [side 2] + (R)-carnitine (MNXM1105737) [side 1]
Mass and charge balanced. Transport between compartments.

The same reaction in each source database:
- BiGG HMR_8418 (HMR 8418): L-Carnitine [cytosol] + 2,6 dimethylheptanoyl carnitine [mitochondrion] = L-Carnitine [mitochondrion] + 2,6 dimethylheptanoyl carnitine [cytosol]
